Fatty acid metabolism in Kluyveromyces lactis NRRL Y-1140
Subsystem of OptFlux repository model iOD907, a genome-scale metabolic model of Kluyveromyces lactis NRRL Y-1140. It holds 22 reactions and 8 genes.

- C05262 (S)-3-Hydroxydodecanoyl-CoA + C00003 NAD+ <=> C05263 3-Oxododecanoyl-CoA + C00004 NADH + C00080 H+ in the cytoplasmic. R04741 C3 ((S)-3-Hydroxydodecanoyl-CoA+NAD+<=>3-Oxododecanoyl-CoA+NADH+H+) (EC 1.1.1.211, 1.1.1.35), encoded by FOX2_KLULA_KLLA0E13817g or IFA38_KLLA0B09812g.
- C00001 H2O + C00003 NAD+ + C00517 Hexadecanal <=> C00004 NADH + C00080 H+ + C00249_Hexadecanoic acid_C16H32O2 in the cytoplasmic. R01704 C3 (Hexadecanal+NAD++H2O<=>Hexadecanoicacid+NADH+H+) (EC 1.2.1.48), encoded by HFD1_KLULA_KLLA0B12540g.
- C00003 NAD+ + C05260 (S)-3-Hydroxytetradecanoyl-CoA <=> C05261 3-Oxotetradecanoyl-CoA + C00004 NADH + C00080 H+ in the cytoplasmic. R04739 C3 ((S)-3-Hydroxytetradecanoyl-CoA+NAD+<=>3-Oxotetradecanoyl-CoA+NADH+H+) (EC 1.1.1.211, 1.1.1.35), encoded by FOX2_KLULA_KLLA0E13817g or IFA38_KLLA0B09812g.
- C05264 (S)-Hydroxydecanoyl-CoA + C00003 NAD+ <=> C05265 3-Oxodecanoyl-CoA + C00004 NADH + C00080 H+ in the cytoplasmic. R04743 C3 ((S)-Hydroxydecanoyl-CoA+NAD+<=>3-Oxodecanoyl-CoA+NADH+H+) (EC 1.1.1.211, 1.1.1.35), encoded by FOX2_KLULA_KLLA0E13817g or IFA38_KLLA0B09812g.
- C00003 NAD+ + C05258 (S)-3-Hydroxyhexadecanoyl-CoA <=> C00004 NADH + C05259 3-Oxopalmitoyl-CoA + C00080 H+ in the cytoplasmic. R04737 C3 ((S)-3-Hydroxyhexadecanoyl-CoA+NAD+<=>3-Oxopalmitoyl-CoA+NADH+H+) (EC 1.1.1.211, 1.1.1.35), encoded by FOX2_KLULA_KLLA0E13817g or IFA38_KLLA0B09812g.
- C00003 NAD+ + C05266 (S)-3-Hydroxyoctanoyl-CoA <=> C00004 NADH + C05267 3-Oxooctanoyl-CoA + C00080 H+ in the cytoplasmic. R04745 C3 ((S)-3-Hydroxyoctanoyl-CoA+NAD+<=>3-Oxooctanoyl-CoA+NADH+H+) (EC 1.1.1.211, 1.1.1.35), encoded by FOX2_KLULA_KLLA0E13817g or IFA38_KLLA0B09812g.
- C00003 NAD+ + C05268 (S)-Hydroxyhexanoyl-CoA <=> C00004 NADH + C00080 H+ + C05269 3-Oxohexanoyl-CoA in the cytoplasmic. R04748 C3 ((S)-Hydroxyhexanoyl-CoA+NAD+<=>3-Oxohexanoyl-CoA+NADH+H+) (EC 1.1.1.211, 1.1.1.35), encoded by FOX2_KLULA_KLLA0E13817g or IFA38_KLLA0B09812g.
- C00024 Acetyl-CoA + C02593 Tetradecanoyl-CoA <=> C05259 3-Oxopalmitoyl-CoA + C00010 CoA in the cytoplasmic. R03991 C3 (Tetradecanoyl-CoA+Acetyl-CoA<=>CoA+3-Oxopalmitoyl-CoA) (EC 2.3.1.16), encoded by POT1_KLULA_KLLA0F10879g.
- C00010 CoA + C00002 ATP + C00249_Hexadecanoic acid_C16H32O2 => C00154 Palmitoyl-CoA + C00013 Diphosphate + C00020 AMP in the cytoplasmic. R01280 C3 (ATP+Hexadecanoicacid+CoA=>AMP+Palmitoyl-CoA+Diphosphate) (EC 6.2.1.3), encoded by FAA1_KLULA_KLLA0B12936g or FAA2_KLULA_KLLA0B11572g.
- C00016 FAD + C00154 Palmitoyl-CoA => C01352 FADH2 + C05272 trans-Hexadec-2-enoyl-CoA in the cytoplasmic. R01279 C3 (Palmitoyl-CoA+FAD=>trans-Hexadec-2-enoyl-CoA+FADH2) (EC 1.3.3.6, 1.3.8.7, 1.3.8.8, 1.3.8.9), encoded by ACAD11_KLULA_KLLA0E15181g or POX1_KLLA0F09933g.
- C05258 (S)-3-Hydroxyhexadecanoyl-CoA <=> C00001 H2O + C05272 trans-Hexadec-2-enoyl-CoA in the cytoplasmic. R04738 C3 ((S)-3-Hydroxyhexadecanoyl-CoA<=>trans-Hexadec-2-enoyl-CoA+H2O) (EC 4.2.1.17, 4.2.1.74), encoded by FOX2_KLULA_KLLA0E13817g.
- C05260 (S)-3-Hydroxytetradecanoyl-CoA <=> C00001 H2O + C05273 trans-Tetradec-2-enoyl-CoA in the cytoplasmic. R04740 C3 ((S)-3-Hydroxytetradecanoyl-CoA<=>trans-Tetradec-2-enoyl-CoA+H2O) (EC 4.2.1.17, 4.2.1.74), encoded by FOX2_KLULA_KLLA0E13817g.
- C05268 (S)-Hydroxyhexanoyl-CoA <=> C00001 H2O + C05271 trans-Hex-2-enoyl-CoA in the cytoplasmic. R04749 C3 ((S)-Hydroxyhexanoyl-CoA<=>trans-Hex-2-enoyl-CoA+H2O) (EC 4.2.1.17, 4.2.1.74), encoded by FOX2_KLULA_KLLA0E13817g.
- C05264 (S)-Hydroxydecanoyl-CoA <=> C00001 H2O + C05275 trans-Dec-2-enoyl-CoA in the cytoplasmic. R04744 C3 ((S)-Hydroxydecanoyl-CoA<=>trans-Dec-2-enoyl-CoA+H2O) (EC 4.2.1.17, 4.2.1.74), encoded by FOX2_KLULA_KLLA0E13817g.
- C05262 (S)-3-Hydroxydodecanoyl-CoA <=> C00001 H2O + C03221 2-trans-Dodecenoyl-CoA in the cytoplasmic. R04170 C3 ((S)-3-Hydroxydodecanoyl-CoA<=>2-trans-Dodecenoyl-CoA+H2O) (EC 4.2.1.17, 4.2.1.74), encoded by FOX2_KLULA_KLLA0E13817g.
- C05266 (S)-3-Hydroxyoctanoyl-CoA <=> C00001 H2O + C05276 trans-Oct-2-enoyl-CoA in the cytoplasmic. R04746 C3 ((S)-3-Hydroxyoctanoyl-CoA<=>trans-Oct-2-enoyl-CoA+H2O) (EC 4.2.1.17, 4.2.1.74), encoded by FOX2_KLULA_KLLA0E13817g.
- C05274 Decanoyl-CoA + C00016 FAD => C05275 trans-Dec-2-enoyl-CoA + C01352 FADH2 in the cytoplasmic. R04754 C3 (Decanoyl-CoA+FAD=>trans-Dec-2-enoyl-CoA+FADH2) (EC 1.3.3.6, 1.3.8.7, 1.3.8.8), encoded by ACAD11_KLULA_KLLA0E15181g or POX1_KLLA0F09933g.
- C00016 FAD + C00136 Butanoyl-CoA => C01352 FADH2 + C00877 Crotonoyl-CoA in the cytoplasmic. R01175 C3 (Butanoyl-CoA+FAD=>FADH2+Crotonoyl-CoA) (EC 1.3.3.6, 1.3.8.1, 1.3.8.7), encoded by ACAD11_KLULA_KLLA0E15181g or POX1_KLLA0F09933g.
- C00016 FAD + C01944 Octanoyl-CoA => C05276 trans-Oct-2-enoyl-CoA + C01352 FADH2 in the cytoplasmic. R03777 C3 (Octanoyl-CoA+FAD=>trans-Oct-2-enoyl-CoA+FADH2) (EC 1.3.3.6, 1.3.8.7, 1.3.8.8), encoded by ACAD11_KLULA_KLLA0E15181g or POX1_KLLA0F09933g.
- C00016 FAD + C05270 Hexanoyl-CoA => C05271 trans-Hex-2-enoyl-CoA + C01352 FADH2 in the cytoplasmic. R04751 C3 (Hexanoyl-CoA+FAD=>trans-Hex-2-enoyl-CoA+FADH2) (EC 1.3.3.6, 1.3.8.1, 1.3.8.7, 1.3.8.8), encoded by ACAD11_KLULA_KLLA0E15181g or POX1_KLLA0F09933g.
- C00016 FAD + C02593 Tetradecanoyl-CoA => C05273 trans-Tetradec-2-enoyl-CoA + C01352 FADH2 in the cytoplasmic. R03990 C3 (Tetradecanoyl-CoA+FAD=>trans-Tetradec-2-enoyl-CoA+FADH2) (EC 1.3.3.6, 1.3.8.7, 1.3.8.8, 1.3.8.9), encoded by ACAD11_KLULA_KLLA0E15181g or POX1_KLLA0F09933g.
- C00016 FAD + C01832 Lauroyl-CoA => C01352 FADH2 + C03221 2-trans-Dodecenoyl-CoA in the cytoplasmic. R03857 C3 (Lauroyl-CoA+FAD=>2-trans-Dodecenoyl-CoA+FADH2) (EC 1.3.3.6, 1.3.8.7, 1.3.8.8), encoded by ACAD11_KLULA_KLLA0E15181g or POX1_KLLA0F09933g.

Genes: FOX2_KLULA_KLLA0E13817g, IFA38_KLLA0B09812g, HFD1_KLULA_KLLA0B12540g, ACAD11_KLULA_KLLA0E15181g, POX1_KLLA0F09933g, FAA1_KLULA_KLLA0B12936g, FAA2_KLULA_KLLA0B11572g, POT1_KLULA_KLLA0F10879g